Pathway: glycolysis
Organism: Chlorobium phaeovibrioides (strain DSM 265 / 1930) (Prosthecochloris vibrioformis (strain DSM 265))

Class: Carbohydrate degradation

Sub-pathway: D-glyceraldehyde 3-phosphate from glycerone phosphate
Step 1 of 1: Triosephosphate isomerase, gene tpiA (Cvib_1275), UniProt A4SFM8, EC 5.3.1.1
  D-glyceraldehyde 3-phosphate = dihydroxyacetone phosphate [RHEA:18585]
  Location: Cytoplasm
  Function: Involved in the gluconeogenesis. Catalyzes stereospecifically the conversion of dihydroxyacetone phosphate (DHAP) to D-glyceraldehyde-3-phosphate (G3P).
  Evidence for the pathway: by sequence model

Sub-pathway: pyruvate from D-glyceraldehyde 3-phosphate
Step 2 of 5: Phosphoglycerate kinase, gene pgk (Cvib_1766), UniProt A4SH15, EC 2.7.2.3
  (2R)-3-phosphoglycerate + ATP = (2R)-3-phospho-glyceroyl phosphate + ADP [RHEA:14801]
  Location: Cytoplasm
  Evidence for the pathway: by sequence model
Step 3 of 5: 2,3-bisphosphoglycerate-dependent phosphoglycerate mutase, gene gpmA (Cvib_0557), UniProt A4SDM0, EC 5.4.2.11
  (2R)-2-phosphoglycerate = (2R)-3-phosphoglycerate [RHEA:15901]
  Function: Catalyzes the interconversion of 2-phosphoglycerate and 3-phosphoglycerate.
  Evidence for the pathway: by sequence model
Step 4 of 5: Enolase, gene eno (Cvib_1615), UniProt A4SGL6, EC 4.2.1.11
  (2R)-2-phosphoglycerate = phosphoenolpyruvate + H2O [RHEA:10164]
  Cofactors: Mg(2+)
  Location: Cytoplasm. Secreted. Cell surface
  Function: Catalyzes the reversible conversion of 2-phosphoglycerate (2-PG) into phosphoenolpyruvate (PEP). It is essential for the degradation of carbohydrates via glycolysis.
  Evidence for the pathway: by sequence model
